# L19_leader regulon

Organism: Streptococcus suis 05ZYH33
Source: RegPrecise 3
Regulator type: RNA regulatory element
Size: 1 genes in 1 operons
Method: comparative genomics reconstruction; positions are relative to the first gene's start codon

Regulated operons:
Operon rplS
  Element: AGTTTATCCGCTGGG... at -54 (score 23.6)
  rplS (SSU05_0352): LSU ribosomal protein L19p

Biological process: Ribosome biogenesis
Regulator family: RF00556
Regulog: L19_leader - Streptococcaceae
